nodakenin
Homo sapiens, Comparative Toxicogenomics Database, MeSH C471579

Interactions in context:
- nodakenin binds to and affects the activity of UROD protein (PMID 23209648)
